Automatic matches of the figure's words to Homo sapiens gene names (unchecked): PPP1R10

Caption: B. subtilis synthesizes lipids via the non-mevalonate pathway (blue) . We removed this pathway from the B. subtilis genome-scale model and then tried to fill the gap using both the likelihood and parsimony-based approaches. The parsimony-based gap filling approach instead filled the gap with the mevalonate pathway (red), which is shorter but not supported by genetic evidence. The likelihood-based approach filled the gap with the correct pathway. Black indicates reactions that were not knocked out (there was no explicit link to literature evidence in the B. subtilis model). The numeric labels are the computed likelihoods of gap filling reactions.
Paper: Likelihood-Based Gene Annotations for Gap Filling and Quality Assessment in Genome-Scale Metabolic Models. Matthew N. Benedict, et al. PLoS Comput Biol. 2014 Oct;10(10):e1003882. PMC4199484, F3
Pathway figure: Likelihood-Based Gene Annotations for Gap Filling and Quality Assessment in Genome-Scale Metabolic Models
